Reaction: NADH (MNXM10) + 2-methyl-1,4-benzoquinone (MNXM19327) + H(+) (MNXM1) = toluquinol (MNXM149207) + NAD(+) (MNXM8)
Mass and charge balanced.
Compounds:
- NADH (MNXM10; chebi:57945), C21H27N7O14P2, charge -2, SMILES NC(=O)C1=CN([C@@H]2O[C@H](COP(=O)([O-])OP(=O)([O-])OC[C@H]3O[C@@H](N4C=NC5=C4N=CN=C5N)[C@H](O)[C@@H]3O)[C@@H](O)[C@H]2O)C=CC1
- 2-methyl-1,4-benzoquinone (MNXM19327; metacycM:CPD0-1156), C7H6O2, charge 0, SMILES CC1=CC(=O)C=CC1=O
- H(+) (MNXM1; mnx:PROTON), H, charge 1, SMILES [H+]
- toluquinol (MNXM149207; chebi:133842), C7H8O2, charge 0, SMILES CC1=C(O)C=CC(O)=C1
- NAD(+) (MNXM8; chebi:57540), C21H26N7O14P2, charge -1, SMILES NC(=O)C1=CC=C[N+]([C@@H]2O[C@H](COP(=O)([O-])OP(=O)([O-])OC[C@H]3O[C@@H](N4C=NC5=C4N=CN=C5N)[C@H](O)[C@@H]3O)[C@@H](O)[C@H]2O)=C1

The same reaction in each source database:
- SABIO-RK: NADH + Methyl-1,4-benzoquinone = NAD+ + Methylhydroquinone

Names: carbonyl reductase (NADPH); NADH peroxidase
EC numbers: 1.1.1.184 (carbonyl reductase (NADPH)); 1.11.1.1 (NADH peroxidase)
Source identifiers: SABIO-RK 9883
MetaNetX MNXR134085
